PF4V1: pathway-derived functional interactions
Reactome functional interaction network. Organism: Homo sapiens.

- PF4V1 acts on [activation] F2, PROC, PROCR, THBD.